iron metabolism in Escherichia coli ED1a
Subsystem of iECED1_1282, a genome-scale metabolic model of Escherichia coli ED1a. It holds 2 reactions and 1 gene.

- Iron [extracellular space] <=> Iron [periplasm]. Iron transporter, encoded by irp [ECED1_2247] or irp [ECED1_2246].
- Iron [periplasm] <=> Iron [cytosol]. Iron transporter, encoded by irp [ECED1_2247] or irp [ECED1_2246].